MNXR199181: 5-dehydro-6-demethoxyfumagillol synthase

Reaction: (5R)-hydroxy-beta-trans-bergamotene (MNXM1378107) + O2 (MNXM735438) = (3S)-3-[2-Methyl-3-(3-methylbut-2-en-1-yl)oxiran-2-yl]-4-methylidenecyclohexan-1-one (MNXM1556154) + H2O (WATER)
Mass and charge balanced.
Compounds:
- (5R)-hydroxy-beta-trans-bergamotene (MNXM1378107; chebi:193167), C15H24O, charge 0, SMILES C=C1CC[C@@]2(O)C[C@@H]1[C@]2(C)CCC=C(C)C
- O2 (MNXM735438; chebi:15379), O2, charge 0, SMILES O=O
- (3S)-3-[2-Methyl-3-(3-methylbut-2-en-1-yl)oxiran-2-yl]-4-methylidenecyclohexan-1-one (MNXM1556154; keggC:C22628), C15H22O2, charge 0, SMILES C=C1CCC(=O)C[C@H]1[C@]1(C)O[C@H]1CC=C(C)C
- H2O (WATER; mnx:WATER), H2O, charge 0, SMILES [H]O[H]
EC numbers: 1.14.14.184 (5-dehydro-6-demethoxyfumagillol synthase)

The same reaction in each source database:
- KEGG R13119: (5R)-Hydroxy-(+)-exo-beta-bergamotene + Oxygen <=> (3S)-3-[2-Methyl-3-(3-methylbut-2-en-1-yl)oxiran-2-yl]-4-methylidenecyclohexan-1-one + H2O
